Deep Insight Into Regulatory T Cell Metabolism in Renal Disease: Facts and Perspectives
A Deep Insight Into Regulatory T Cell Metabolism in Renal Disease: Facts and Perspectives. Zhongyu Han, et al. Front Immunol. 2022;13:826732. PMC8892604, F3

Main metabolic pathways in T cells. T cells generate ATP by glycolysis and oxidative phosphorylation. Pentose phosphate pathway (PPP) is a branch of glycolysis pathway. Cells also generate energy by using glutamine (Gln), which is metabolized by glutaminolysis, and lipids(β-oxidation). Additionally, Serine enters the cell from the extracellular space and then, either enters one-carbon metabolism (1CM), which generating one-carbon (1C) building blocks for anabolism, or produces the ROS scavenger glutathione (GSH).

Candidate Homo sapiens genes, from OCR of the figure and alias matching: CD36, GLS, AN
